Equation: dAMP + ATP = dADP + ADP
Left side:
- dAMP [2'-deoxyadenosine 5'-monophosphate(2−)]: CHEBI:58245; formula C10H12N5O6P, charge -2; SMILES Nc1ncnc2c1ncn2[C@H]1C[C@H](O)[C@@H](COP(=O)([O-])[O-])O1
- ATP [ATP(4−)]: CHEBI:30616; formula C10H12N5O13P3, charge -4; SMILES Nc1ncnc2c1ncn2[C@@H]1O[C@H](COP(=O)([O-])OP(=O)([O-])OP(=O)([O-])[O-])[C@@H](O)[C@H]1O
Right side:
- dADP [dADP(3−)]: CHEBI:57667; formula C10H12N5O9P2, charge -3; SMILES Nc1ncnc2c1ncn2[C@H]1C[C@H](O)[C@@H](COP(=O)([O-])OP(=O)([O-])[O-])O1
- ADP [ADP(3−)]: CHEBI:456216; formula C10H12N5O10P2, charge -3; SMILES Nc1ncnc2c1ncn2[C@@H]1O[C@H](COP(=O)([O-])OP(=O)([O-])[O-])[C@@H](O)[C@H]1O
Reaction SMILES (left to right): NC1=NC=NC2=C1N=CN2[C@H]1C[C@H](O)[C@@H](COP(=O)([O-])[O-])O1.NC1=NC=NC2=C1N=CN2[C@@H]1O[C@H](COP(=O)([O-])OP(=O)([O-])OP(=O)([O-])[O-])[C@@H](O)[C@H]1O>>NC1=NC=NC2=C1N=CN2[C@H]1C[C@H](O)[C@@H](COP(=O)([O-])OP(=O)([O-])[O-])O1.NC1=NC=NC2=C1N=CN2[C@@H]1O[C@H](COP(=O)([O-])OP(=O)([O-])[O-])[C@@H](O)[C@H]1O
Status: approved, chemically balanced.
Specific form of: a 2'-deoxyribonucleoside 5'-phosphate + ATP = a 2'-deoxyribonucleoside 5'-diphosphate + ADP (RHEA:11216)

Enzymes curated in Swiss-Prot (16 proteins, 10 organisms):
- Gallus gallus (Chicken): AK1 (P05081; experimental; PMID:2161682)
- Homo sapiens (Human): AK1 (P00568; experimental; PMID:21080915); AK4 (P27144; experimental; PMID:19766732); AK9 (Q5TCS8; experimental; PMID:23416111)
- Bos taurus (Bovine): AK1 (P00570; by similarity); AK4 (Q0VCP1; by similarity)
- Cyprinus carpio (Common carp): ak1 (P12115; by similarity)
- Mesocricetus auratus (Golden hamster): Ak1 (P86195; by similarity)
- Mus musculus (Mouse): Ak9 (G3UYQ4; by similarity); Ak1 (Q9R0Y5; by similarity); Ak4 (Q9WUR9; by similarity)
- Oryctolagus cuniculus (Rabbit): AK1 (P00569; by similarity)
- Pongo abelii (Sumatran orangutan) (Pongo pygmaeus abelii): AK4 (Q5R421; by similarity)
- Rattus norvegicus (Rat): Ak1 (P39069; by similarity); Ak4 (Q9WUS0; by similarity)
- Sus scrofa (Pig): AK1 (P00571; by similarity)

Literature: PMID:5862227, PMID:6031130, PMID:23416111, PMID:10215863

Enzyme classification: EC 2.7.4.11, (deoxy)adenylate kinase
Gene Ontology function: GO:0047506 dAMP kinase activity
Cross-references: MetaCyc DEOXYADENYLATE-KINASE-RXN; Reactome R-HSA-6788798.3; Reactome R-HSA-74220.7; Reactome R-HSA-110141.7; KEGG R01547
Rhea entry RHEA:23100.
